macrophage stimulatory lipopeptide 2
organism not stated, Comparative Toxicogenomics Database, MeSH C106335

Interactions in context:
- macrophage stimulatory lipopeptide 2 binds to and results in increased activity of TLR2 protein (PMID 18096868, 20600219)
